Organism: Streptococcus pyogenes serotype M18 (strain MGAS8232)

Sub-pathway: S-adenosyl-L-methionine from L-methionine
Step 1 of 1: S-adenosylmethionine synthase, gene metK (spyM18_1372), UniProt Q8P0G6, EC 2.5.1.6
  L-methionine + ATP + H2O = S-adenosyl-L-methionine + phosphate + diphosphate [RHEA:21080]
  Cofactors: Mg(2+), K(+)
  Location: Cytoplasm
  Function: Catalyzes the formation of S-adenosylmethionine (AdoMet) from methionine and ATP. The overall synthetic reaction is composed of two sequential steps, AdoMet formation and the subsequent tripolyphosphate hydrolysis which occurs prior to release of AdoMet from the enzyme.
  Evidence for the pathway: by sequence model

Pathway: S-adenosyl-L-methionine biosynthesis (amino-acid biosynthesis) in Streptococcus pyogenes serotype M18 (strain MGAS8232).
